Data on one enzyme class from the literature (BRENDA) (part 9 of 19)

Inhibitors (-) (continued):
- 5'-O-[4-(fluorosulfonyl)benzoyl]adenosine (incubation inhibits ATP hydrolysis and the binding of 8-azido-ATP. 5'-Fluorosulfonylbenzoyl 5'-adenosine is an ATP analog that interacts with both the drug-binding and ATP-binding sites of P-gp, but fluorosulfonyl-mediated crosslinking is observed only at the nucleotide-binding domains); Homo sapiens [Ohnuma 2011]
- 6-[(2S,4R,6E)-4-methyl-2-(methylamino)-3-oxo-6-octenoic acid]cyclosporine D; Mus musculus [Holmstock 2010]
- 8-azido-ATP; Bacillus subtilis [Orelle 2008]
- 8-prenylnaringenin; Homo sapiens [Wesolowska 2010]
- 9,10-dihydro-5-methoxy-9-oxo-N-{4-[2-(1,2,3,4-tetrahydro-6,7-dimethoxy-2-isoquinolinyl)ethyl]phenyl}-4-acridine (i.e. GF120918. A good and safe P-gp inhibitor alternative for cyclosporin A in enhancing the oral bioavailability of paclitaxel); Homo sapiens [Zhang 2010]
- [2-(1H-benzimidazol-2-yl)ethanamine]-4-propoxy-9H-thioxanthen-9-one (uncompetitive, causes an accumulation rate of rhodamine-123 similar to that caused by verapamil in the K-562 Dox resistant cell line, and a decrease in ATP consumption by P-gp. At 10 mM, 12.5fold decrease in the GI50 value of doxorubicin in the K-562 Dox resistant cell line, being 2fold more potent than verapamil); Homo sapiens [Palmeira 2012]
- abamectin; Homo sapiens [Riccioni 2010]
- acacetin; Homo sapiens [Wesolowska 2009]
- acitretin; Homo sapiens [Chang 2006]
- actinomycin D (inhibits transport of Hoechst 3343 and rhodamine 123); Cricetulus griseus [Shapiro 1997]
- ADP; Helicoverpa armigera, Cricetulus griseus [Aurade 2010, Siarheyeva 2010]
- alpha-mangostin effectively and selectively inhibits enzyme-mediated drug transport and reverses multidrug resistance in ABCG2-overexpressing cancer cells; Homo sapiens [Wu 2017]
- amlodipine; Homo sapiens [Chen 2016]
- AMP-imidodiphosphate; Cricetulus griseus [Siarheyeva 2010]
- antibody 5D3; Homo sapiens [Taylor 2017]
- apigenin; Homo sapiens [Wesolowska 2009, Chan 2012]
- arsenate (competitive); Mus musculus [Paul 1996a]
- arsenate (competitive inhibitor of daunorubicin transport); Homo sapiens [Paul 1996b]
- atorvastatin; Homo sapiens [Chen 2016]
- ATPgammaS (existence of two binding sites for ATPS with remarkably different binding affinities. One site binds ATPgammaS with Kd of 6 microM and the second binds ATPgammaS with Kd of 0.74 mM); Cricetulus griseus [Siarheyeva 2010]
- auraptene (stimulates the ATPase activity of MRP1. No inhibition of MRP1-mediated efflux by auraptene, but auraptene increases the accumulation of daunorubicin in KB-C2 cells); Homo sapiens [Nabekura 2008b]
- azido-ATP (competitive, binding activity of wild-type and mutant enzymes, overview); Homo sapiens [Crowley 2009]
- azidophenacylglutathione (competitive inhibitor of daunorubicin transport); Homo sapiens [Paul 1996b]
- azithromycin; Homo sapiens [Chen 2016]
- Ba2+ (1 mM, 90% loss of activity); Helicoverpa armigera [Aurade 2010]
- benzbromarone; Drosophila melanogaster, Homo sapiens [Szeri 2009, Lagas 2009]
- benzbromarone (50% inhibition of N-ethylmaleimide S-glutathione activated ATPase activity of MRP1 at 0.01 mM, 50% inhibition of E217betaG uptake by MRP1 at 0.005-0.008 mM, inhibits E217betaG uptake by MRP3 at 0.05 mM, but greatly stimulates this activity at 0.001-0.02 mM); Homo sapiens [Bodo 2003]
- beryllium fluoride; Saccharomyces cerevisiae [Golin 2015]
- beryllium fluoride (0.25 mM, 86% inhibition of ATPase, 89% inhibition of UTPase, and 50% inhibition of GTPase activity); Saccharomyces cerevisiae [Golin 2007]
- beta,gamma-methylene adenosine 5'-triphosphate; Cricetulus griseus [Siarheyeva 2010]
- beta-sitosterol-O-glucoside (inhibits the efflux of the P-gp substrate rhodamine 123 in a concentration-dependent manner. Good candidates for the development of novel P-gp/MDR1 reversal agents which may enhance the accumulation and efficacy of chemotherapy agents); Homo sapiens [El-Readi 2010]
- bis[(4aS,6R,8aS)-3-methoxy-11-methyl-5,6,9,10,11,12-hexahydro-4aH-[1]benzofuro[3a,3,2-ef][2]benzazepin-6-yl] decanedioate (galactamine dimer. the inhibitory activity of the inhibitor on P-gp transport of substrate is evaluated in cells that over-express P-gp); Homo sapiens [Namanja 2009]
- bisoprolol; Homo sapiens [Bachmakov 2006]
- buprenorphine (inhibits paclitaxel transport, placental brush border membrane vesicles); Homo sapiens [Hemauer 2009]
- byakangelicol (shows strong P-gp inhibition from the screening of P-gp inhibitor evaluated by quinidine permeation through the Caco-2 monolayer); Homo sapiens [Iwanaga 2010]
- carnosic acid (increases the accumulation of daunorubicin or rhodamine 123 in KB-C2 cells. The ATPase activity of P-glycoprotein is stimulated); Homo sapiens [Nabekura 2010]
- carnosol (increases the accumulation of daunorubicin or rhodamine 123 in KB-C2 cells. The ATPase activity of P-glycoprotein is stimulated); Homo sapiens [Nabekura 2010]
- carvedilol; Homo sapiens [Bachmakov 2006]
- celecoxib; Homo sapiens [Russel 2008]
- chenodeoxycholic acid; Homo sapiens [Enright 2018]
- cholecalciferol; Homo sapiens [Chang 2006]
- cholesterol (presence of cholesterol in liposomes increases the binding affinity of small drug substrates with molecular masses below 500 Da, does not affect that of drugs with molecular mass of between 800 and 900 Da, and suppresses that of valinomycin with a molecular mass greater than 1000); Homo sapiens [Kimura 2007]
- cholesterol (presence of cholesterol in the bilayer modulates the basal and drug-stimulated ATPase activity of reconstituted Pgp in vesicles. Both the ability of drugs to bind to the protein and the drug transport and phospholipid flippase functions of Pgp are also affected by cholesterol. The effects of cholesterol on drug binding affinity are unrelated to the size of the compound. Increasing cholesterol content greatly alters the partitioning of hydrophobic drug substrates into the membrane, which may account for some of the effects of cholesterol on Pgp-mediated drug transport); Cricetulus griseus [Eckford 2008]
- cis-(Z)-flupentixol (is a non-competitive inhibitor that interacts with the substrate site but is not transported); Homo sapiens [Fong 2008]
- clotrimazole; Saccharomyces cerevisiae [Golin 2015]
- clotrimazole (noncompetitive, inhibitor interacts with the transporter at a site distinct from the ATP-binding domains. Transport of clotrimazole by the enzyme continues at intracellular concentrations of clotrimazole that should eliminate all ATPase activity. GTPase and UTPase activites of the enzyme are rather resistant to clotrimazole); Saccharomyces cerevisiae [Golin 2007]
- Colchicine; Streptomyces peucetius [Li 2014]
- Colchicine (inhibits transport of Hoechst 3342); Cricetulus griseus [Shapiro 1997]
- curcumin; Candida albicans, Homo sapiens [Prasad 2015, Revalde 2015]
- curcumin (99.5% inhibition at 0.01 mM); Homo sapiens [Murakami 2017]
- curcumin (modulates Pgp expression); Homo sapiens [Fong 2008]
- cyclosporin A; Homo sapiens, Trypanosoma cruzi [Sharom 1999, Garrigues 2002, Campos 2013, Chen 2016]
- cyclosporin A (inhibits CD4 T cell P-glycoprotein activity in HIV-infected adults initiating treatment with nucleoside reverse transcriptase inhibitors); Homo sapiens [Hulgan 2009]
- cyclosporin A (inhibits daunorubicin transport, IC50: 0.001 nM); Homo sapiens [Wang 2001]
- cyclosporin A (inhibits the transport of tetramethylrosamine in a concentration-dependent manner, 0.004 mM: almost complete inhibition, competes for tetramethylrosamine transport at the drug binding site); Cricetulus griseus [Lu 2001]
- cyclosporin A (inhibits transport of dexamethasone, ritonavir and vinblastine); Rattus norvegicus [Booth-Genthe 2006]
- cyclosporin A (uncompetitive inhibition of the detergentinduced activity); Mus musculus [Li-Blatter 2009]
- cyclosporin A (weak competitive inhibitor of daunorubicin transport); Homo sapiens [Paul 1996b]
- cyclosporine A; Homo sapiens [Swartz 2014, Chan 2012]
- cyclosporine A (almost complete inhibition of fish P-glycoprotein specific ATPase in nanomolar concentrations); Poeciliopsis lucida [Zaja 2011]
- D-alpha-tocopheryl polyethylene glycol 1000 succinate (i.e. TPGS 1000, water-soluble Vitamin E derivative. Inhibits substrate-induced ATPase activity without inducing significant ATPase activity on its own. Modulation of ATPase activity correlates with inhibitory potential for P-glycoprotein-mediated efflux); Homo sapiens [Collnot 2007]
- dasatinib; Homo sapiens [Beretta 2017]
- daunorubicin (inhibits transport of rhodamine 123); Cricetulus griseus [Shapiro 1997]
- deacetylnomilin (inhibits the efflux of the P-gp substrate rhodamine 123 in a concentration-dependent manner. Good candidates for the development of novel P-gp/MDR1 reversal agents which may enhance the accumulation and efficacy of chemotherapy agents. Good candidates for the development of novel P-gp/MDR1 reversal agents which may enhance the accumulation and efficacy of chemotherapy agents); Homo sapiens [El-Readi 2010]
- deoxycholic acid; Homo sapiens [Enright 2018]
- desloratadine (weakly inhibits daunorubicin transport, 19% of the inhibition caused by vanadate, IC50: 0.043 nM, desloratadine is no significant inhibitor of P-gp and should not cause clinical drug interactions with agents that are P-gp substrates); Homo sapiens [Wang 2001]
- dexniguldipine; Homo sapiens [Chen 2016]
- diclofenac (inhibits MRP2-mediated drug transport); Homo sapiens [Lagas 2009]
- Digitonin (inhibits ATPase activity of P-gp); Homo sapiens [Garrigues 2002]
- dipyridamole; Homo sapiens [Chen 2016]
- dipyridamole (potent inhibition of MRP4); Homo sapiens [Russel 2008]
- Disulfiram; Homo sapiens [Chen 2016]
- dodecyloctaglycol (uncompetitive inhibition of verapamil-induced Pgp ATPase activity); Mus musculus [Li-Blatter 2009]
- doxorubicin; Saccharomyces cerevisiae [Grigoras 2008]
- doxorubicin (cis-inhibition without trans-inhibition on MDR1-mediated vinblastine efflux of Xenopus laevis oocytes expressing human P-glycoprotein); Homo sapiens [Jutabha 2010]
- doxorubicin (inhibits transport of rhodamine 123); Cricetulus griseus [Shapiro 1997]
- EDTA; Homo sapiens [Omote 2002, Loo 2017]
- EDTA (partial); Helicoverpa armigera [Aurade 2006]
- elacridar; Homo sapiens, Mus musculus [Chen 2016, Esser 2017]
- elacridar (GF120918); Homo sapiens [Zhang 2010]
- elacridar (inhibits P-gp); Canis lupus familiaris [Lagas 2009]
- erlotinib; Homo sapiens [Beretta 2017]
- estradiol 17beta-D-glucuronide (competitive inhibition of the transport activity of Mdr2); Rattus norvegicus [Arias 2009]
- ethidium; Lactococcus lactis [Van Veen 1996]
- Ethidium bromide; Streptomyces peucetius [Li 2014]
- etoposide (inhibits transport of Hoechst 3343 and rhodamine 123); Cricetulus griseus [Shapiro 1997]
- FK506; Mus musculus [Carrier 2007]
- flavonoids (useful inhibitors for clinical application to multidrug resistance); Homo sapiens [Sharom 1999]
- fumitremorgin C; Homo sapiens [Chen 2016]
- Furosemide; Homo sapiens [Chen 2016]
- gefitinib; Homo sapiens [Beretta 2017]
- genistein; Homo sapiens, Rattus norvegicus [Tocchetti 2016]
- genistein (competitive inhibitor of daunorubicin transport); Homo sapiens [Paul 1996b]
- GF120918; Homo sapiens [Chen 2016]
- glibenclamide; Homo sapiens [Chen 2016]
- glibenclamide (mutation of residue Tyr2 in MRP1 cannot alter the sensitivity to glibenclamide); Homo sapiens [Koehn 2008]
- glyceollins; Homo sapiens, Rattus norvegicus [Tocchetti 2016]
- gomisin A (strongly inhibits P-glycoprotein ATPase activity in cells overexpressing the enzyme. Alters substrate interaction of P-glycoprotein but itself is neither a substrate nor a competitive inhibitor); Homo sapiens [Wan 2006]
- GSH (alone is a very poor inhibitor of transport of leukotriene C4, together with vincristine acts as relatively potent competitive inhibitor); Homo sapiens [Loe 1998]
- GSH (competitive); Mus musculus [Paul 1996a]
- GSH (competitive inhibitor of daunorubicin transport); Homo sapiens [Paul 1996b]
- GSSG; Homo sapiens [Mao 2000]
- GSSG (competitive); Mus musculus [Paul 1996a]
- GSSG (competitive inhibitor of daunorubicin transport); Homo sapiens [Paul 1996b]
- GSSG (transport of aflatoxin B1-epoxide-GSH conjugate); Homo sapiens [Loe 1997]
- HEPES (uptake of P-glycoprotein substrates is substantially diminished when the HEPES concentration is raised to 25 mM. Addition of 15 or 25 mM HEPES in the uptake buffer results in significant reduction in the accumulation of P-glycoprotein substrates cyclosporine-A, ritonavir, and lopinavir. Bidirectional A-B and B-A transport studies show that permeability ratio in the presence of 25 mM HEPES is significantly higher than control. HEPES stimulates the production of ATP and modulates the energy dependent efflux and uptake processes); Homo sapiens [Luo 2010]
- hesperidin (inhibits the efflux of the P-gp substrate rhodamine 123 in a concentration-dependent manner. Good candidates for the development of novel P-gp/MDR1 reversal agents which may enhance the accumulation and efficacy of chemotherapy agents); Homo sapiens [El-Readi 2010]
- Hoechst 33342 (inhibition of doxorubicin transport by Hoechst 33342 occurs by a competitive mechanism); Streptomyces peucetius [Li 2014]
- imatinib; Homo sapiens [Beretta 2017]
- indomethacin; Drosophila melanogaster, Homo sapiens, Rattus norvegicus [Szeri 2009, Wesolowska 2009, Russel 2008, Tocchetti 2016]
- indomethacin (an inhibitor of MRP1); Homo sapiens [Nabekura 2008b]
- Ko143; Homo sapiens [Chan 2012, Revalde 2015, Jackson 2018, Taylor 2017]
- Kol43; Homo sapiens [Murakami 2017]
- KR30031; Homo sapiens [Zhang 2010]
- laniquidar (R101933); Homo sapiens [Zhang 2010]
- lapatinib; Homo sapiens [Beretta 2017]
- leukotriene D4 (competitive); Mus musculus [Paul 1996a]
- leukotriene D4 (transport of aflatoxin B1-epoxide-GSH conjugate); Homo sapiens [Loe 1997]
- limonin (inhibits the efflux of the P-gp substrate rhodamine 123 in a concentration-dependent manner. Good candidates for the development of novel P-gp/MDR1 reversal agents which may enhance the accumulation and efficacy of chemotherapy agents); Homo sapiens [El-Readi 2010]
- loratadine (inhibits daunorubicin transport, IC50: 0.011 nM, much less inhibitory than cyclosporin A or verapamil, 43% of the inhibition caused by vanadate); Homo sapiens [Wang 2001]
- losartan; Homo sapiens [Russel 2008]
- lovastatin (increases the absorption of verapamil (used as an antiarrhythmic agent to control supraventricular tachyarrhythmias) by inhibiting P-glycoprotein); Homo sapiens [Choi 2010]
- LY335979; Homo sapiens [Chen 2016]
- LY475776; Homo sapiens [Chen 2016]
- mefloquine; Plasmodium falciparum [Lekostaj 2008]
- methadone (inhibits paclitaxel transport, placental brush border membrane vesicles); Homo sapiens [Hemauer 2009]
- methoxypolyethylene17 glycol-beta-caprolactone5 (amphiphilic diblock copolymer, decreases membrane fluidity and inhibits enzyme-mediated efflux while stimulating the enzyme's ATPase activity up to 3fold); Homo sapiens [Zastre 2007]
- methyl (2E)-3-[3,5-bis(methoxymethoxy)phenyl]prop-2-enoate (8.6% inhibition at 0.01 mM); Homo sapiens [Murakami 2017]
- methyl-beta-cyclodextrin (inhibits ATPase activity of P-gp, 5-10 mM, total inhibition); Homo sapiens [Garrigues 2002]
- methyl-beta-cyclodextrin (over 85% inhibition of ATPase at 10 mM, about 55% inhibition of the lipid flippase at 10 mM); Cricetulus griseus [Eckford 2008]
- methylparathion (0.05 mM, stimulates ATPase activity by 30% and inhibits at higher concentrations); Helicoverpa armigera [Aurade 2010]
- miconazole; Homo sapiens [Chang 2006]
- misoprostol; Homo sapiens [Chang 2006]
- MK-571; Homo sapiens [Wesolowska 2009, Revalde 2015, Chen 2016]
- MK-571 (an inhibitor of MRP1); Homo sapiens [Nabekura 2008b]
- MK571; Homo sapiens [Russel 2008]
- MK571 (50% inhibition of N-ethylmaleimide S-glutathione activated ATPase activity of MRP1 at 0.01 mM, but slightly activates this activity at 500-2000 nM, 100% inhibition of E217betaG uptake by MRP1 at 0.01-0.05 mM, but stimulates this activity at 500-1000 nM, inhibits E217betaG uptake by MRP3 at 0.05-0.1 mM, but stimulates this activity at 0.002-0.005 mM); Homo sapiens [Bodo 2003]
- MK571 (competitive); Mus musculus [Paul 1996a]
- MK571 (competitive inhibitor of daunorubicin transport); Homo sapiens [Paul 1996b]
- MK571 (the leukotriene receptor antagonist); Drosophila melanogaster [Szeri 2009]
- molybdate (partial); Helicoverpa armigera [Aurade 2006]
- monoclonal antibiodies; Homo sapiens [Loe 1997]
- monoclonal antibiodies (monoclonal antibodies QCRL-2, QCRL-3, and QCRL-4 recognize distinct, non-overlapping epitopes of the enzyme MRP. The ability to inhibit MRP-dependent transport results from direct interactions with the nucleotide-binding domains of the protein that do not prevent the binding of ATP); Homo sapiens [Hipfner 1999]
- morin; Homo sapiens [Wesolowska 2009]
- MS-209; Homo sapiens [Chen 2016]
- myricetin; Homo sapiens [Wesolowska 2009]
- N,N'-[[1,5-bis[3,4-bis(methoxymethoxy)phenyl]-3-oxopentane-1,5-diyl]bis(sulfanediylethane-2,1-diyl)]diacetamide (15.2% inhibition at 0.01 mM); Homo sapiens [Murakami 2017]
- N-(2'-deoxy-beta-D-ribofuranosyl)-5-cyclohexyl-1H-indole (nontransported substrate of P-glycoprotein); Homo sapiens [Eng 2010]
- N-(4-[2-(1,2,3,4-tetrahydro-6,7-dimethoxy-2-isoquinolinyl)ethyl]-phenyl)-9,10-dihydro-5-methoxy-9-oxo-4-acridine carboxamide; Mus musculus [Holmstock 2010]
- N-[5-[1-(4-[2-[6-methoxy-7-[2-[2-(2-methoxyethoxy)ethoxy]ethoxy]-3,4-dihydroisoquinolin-2(1H)-yl]ethyl]phenyl)-1H-1,2,3-triazol-4-yl]-2-propanoylphenyl]quinoline-2-carboxamide; Homo sapiens [Jackson 2018]
- N-[6-(dimethylamino)-9-[5-(piperidin-1-ylcarbonyl)thiophen-2-yl]-3H-selenoxanthen-3-ylidene]-N-methylmethanaminium hexafluorophosphate; Homo sapiens [Gannon 2009]
- N-[6-(dimethylamino)-9-[5-(piperidin-1-ylcarbonyl)thiophen-2-yl]-3H-telluroxanthen-3-ylidene]-N-methylmethanaminium hexafluorophosphate; Homo sapiens [Gannon 2009]
- N-[6-(dimethylamino)-9-[5-(piperidin-1-ylcarbonyl)thiophen-2-yl]-3H-thioxanthen-3-ylidene]-N-methylmethanaminium hexafluorophosphate; Homo sapiens [Gannon 2009]
- N-[9-[3-(dimethylamino)phenyl]-2,3,6,7-tetrahydro-1H,5H,12H-pyrido[3,2,1-ij]selenochromeno[2,3-f]quinolin-12-ylidene]-N-methylmethanaminium bromide; Homo sapiens [Gannon 2009]
- N-[9-[4-(dimethylamino)phenyl]-2,3,6,7-tetrahydro-1H,5H,12H-pyrido[3,2,1-ij]selenochromeno[2,3-f]quinolin-12-ylidene]-N-methylmethanaminium bromide; Homo sapiens [Gannon 2009]
- N-ethylmaleimide (0.1 mM, 70% loss of activity); Helicoverpa armigera [Aurade 2010]
- N-ethylmaleimide (partial); Saccharomyces cerevisiae [Grigoras 2008]
- N-methyl-N-(9-phenyl-2,3,6,7-tetrahydro-1H,5H,12H-pyrido[3,2,1-ij]selenochromeno[2,3-f]quinolin-12-ylidene)methanaminium hexafluorophosphate; Homo sapiens [Gannon 2009]

Enzyme: EC 7.6.2.2: ABC-type xenobiotic transporter.

References:
[Sharom 1999] Sharom, F.J.; Liu, R.; Romsicki, Y.; Lu, P. Insight into the structure and substrate interactions of the P-glycoprotein multidrug transporter from spectroscopic studies (1999), Biochim. Biophys. Acta, 1461, 327-345.
[Loe 1998] Loe, D.W.; Deeley, R.G.; Cole, S.P.C. Characterization of vincristine transport by the Mr 190000 multidrug resistance protein (MRP): evidence for cotransport with reduced glutathione (1998), Cancer Res., 58, 5130-5136.
[Shapiro 1997] Shapiro, A.B.; Ling, V. Positively cooperative sites for drug transport by P-glycoprotein with distinct specificities (1997), Eur. J. Biochem., 250, 130-137.
[Van Veen 1996] Van Veen, H.W.; Venema, K.; Bolhuis, H.; Oussenko, I.; Kok, J.; Poolman, B.; Driessen, A.J.M.; Konings, W.N. Multidrug resistance mediated by a bacterial homolog of the human multidrug transporter MDR1 (1996), Proc. Natl. Acad. Sci. USA, 93, 10668-10672.
[Paul 1996a] Paul, S.; Breuninger, L.M.; Tew, K.D.; Shen, H.; Kruh, G.D. ATP-dependent uptake of natural product cytotoxic drugs by membrane vesicles estabilshes MRP as a broad specificity transporter (1996), Proc. Natl. Acad. Sci. USA, 93, 6929-6934.
[Mao 2000] Mao, Q.; Deeley, R.G.; Vole, S.P.C. Functional reconstitution of substrate transport by purified multidrug resistance protein MRP1 (ABCC1) in phospholipid vesicles (2000), J. Biol. Chem., 275, 34166-34172.
[Hipfner 1999] Hipfner, D.R.; Mao, Q.; Qi, W.; Leslie, E.M.; Gao, M.; Deeley, R.G.; Cole, S.P.C. Monoclonal antibodies that inhibit the transport function of the 190-kDa multidrug resistance protein, MRP (1999), J. Biol. Chem., 274, 15420-15426.
[Loe 1997] Loe, D.W.; Stewart, R.K.; Massey, T.E.; Deeley, R.G.; Cole, S.P.C. ATP-dependent transport of aflatoxin B1 and its glutathione conjugate by the product of the multidrug resistance protein (MRP) gene (1997), Mol. Pharmacol., 51, 1034-1041.
[Paul 1996b] Paul, S.; Breuninger, L.M.; Kruh, G.D. ATP-dependent transport of lipophilic cytotoxic drugs by membrane vesicles prepared from MRP-overexpressing HL60/ADR cells (1996), Biochemistry, 35, 14003-14011.
[Wang 2001] Wang, E.J.; Casciano, C.N.; Clement, R.P.; Johnson, W.W. Evaluation of the interaction of loratadine and desloratadine with P-glycoprotein (2001), Drug Metab. Dispos., 29, 1080-1083.
[Lu 2001] Lu, P.; Liu, R.; Sharom, F.J. Drug transport by reconstituted P-glycoprotein in proteoliposomes. Effect of substrates and modulators, and dependence on bilayer phase state (2001), Eur. J. Biochem., 268, 1687-1697.
[Omote 2002] Omote, H.; Al-Shawi, M.K. A novel electron paramagnetic resonance approach to determine the mechanism of drug transport by P-glycoprotein (2002), J. Biol. Chem., 277, 45688-45694.
[Garrigues 2002] Garrigues, A.; Escargueil, A.E.; Orlowski, S. The multidrug transporter, P-glycoprotein, actively mediates cholesterol redistribution in the cell membrane (2002), Proc. Natl. Acad. Sci. USA, 99, 10347-10352.
[Bodo 2003] Bodo, A.; Bakos, E.; Szeri, F.; Varadi, A.; Sarkadi, B. The role of multidrug transporters in drug availability, metabolism and toxicity (2003), Toxicol. Lett., 140-141, 133-143.
[Bachmakov 2006] Bachmakov, I.; Werner, U.; Endress, B.; Auge, D.; Fromm, M.F. Characterization of beta-adrenoceptor antagonists as substrates and inhibitors of the drug transporter P-glycoprotein (2006), Fundam. Clin. Pharmacol., 20, 273-282.
[Booth-Genthe 2006] Booth-Genthe, C.L.; Louie, S.W.; Carlini, E.J.; Li, B.; Leake, B.F.; Eisenhandler, R.; Hochman, J.H.; Mei, Q.; Kim, R.B.; Rushmore, T.H.; Yamazaki, M. Development and characterization of LLC-PK1 cells containing Sprague-Dawley rat Abcb1a (Mdr1a): comparison of rat P-glycoprotein transport to human and mouse (2006), J. Pharmacol. Toxicol. Methods, 54, 78-89.
[Aurade 2006] Aurade, R.; Jayalakshmi, S.K.; Sreeramulu, K. Stimulatory effect of insecticides on partially purified P-glycoprotein ATPase from the resistant pest Helicoverpa armigera (2006), Biochem. Cell Biol., 84, 1045-1050.
[Kimura 2007] Kimura, Y.; Kioka, N.; Kato, H.; Matsuo, M.; Ueda, K. Modulation of drug-stimulated ATPase activity of human MDR1/P-glycoprotein by cholesterol (2007), Biochem. J., 401, 597-605.
[Wan 2006] Wan, C.K.; Zhu, G.Y.; Shen, X.L.; Chattopadhyay, A.; Dey, S.; Fong, W.F. Gomisin A alters substrate interaction and reverses P-glycoprotein-mediated multidrug resistance in HepG2-DR cells (2006), Biochem. Pharmacol., 72, 824-837.
[Golin 2007] Golin, J.; Kon, Z.N.; Wu, C.; Martello, J.; Hanson, L.; Supernavage, S.; Ambudkar, S.V.; Sauna, Z.E. Complete Inhibition of the Pdr5p multidrug efflux pump ATPase activity by its transport substrate clotrimazole suggests that GTP as well as ATP may be used as an energy source (2007), Biochemistry, 46, 13109-13119.
[Grigoras 2008] Grigoras, I.; Lazard, M.; Plateau, P.; Blanquet, S. Functional characterization of the Saccharomyces cerevisiae ABC-transporter Yor1p overexpressed in plasma membranes (2008), Biochim. Biophys. Acta, 1778, 68-78.
[Chang 2006] Chang, C.; Bahadduri, P.M.; Polli, J.E.; Swaan, P.W.; Ekins, S. Rapid identification of P-glycoprotein substrates and inhibitors (2006), Drug Metab. Dispos., 34, 1976-1984.
[Carrier 2007] Carrier, I.; Urbatsch, I.L.; Senior, A.E.; Gros, P. Mutational analysis of conserved aromatic residues in the A-loop of the ABC transporter ABCB1A (mouse Mdr3) (2007), FEBS Lett., 581, 301-308.
[Zastre 2007] Zastre, J.; Jackson, J.K.; Wong, W.; Burt, H.M. Methoxypolyethylene glycol-block-polycaprolactone diblock copolymers reduce P-glycoprotein efflux in the absence of a membrane fluidization effect while stimulating P-glycoprotein ATPase activity (2007), J. Pharm. Sci., 96, 864-875.
[Lekostaj 2008] Lekostaj, J.K.; Amoah, L.E.; Roepe, P.D. A single S1034C mutation confers altered drug sensitivity to PfMDR1 ATPase activity that is characteristic of the 7G8 isoform (2008), Mol. Biochem. Parasitol., 157, 107-111.
[Collnot 2007] Collnot, E.M.; Baldes, C.; Wempe, M.F.; Kappl, R.; Huettermann, J.; Hyatt, J.A.; Edgar, K.J.; Schaefer, U.F.; Lehr, C.M. Mechanism of inhibition of P-glycoprotein mediated efflux by vitamin E TPGS: influence on ATPase activity and membrane fluidity (2007), Mol. Pharmacol., 4(3), 465-474.
[Eckford 2008] Eckford, P.D.; Sharom, F.J. Interaction of the P-glycoprotein multidrug efflux pump with cholesterol: effects on ATPase activity, drug binding and transport (2008), Biochemistry, 47, 13686-13698.
[Orelle 2008] Orelle, C.; Gubellini, F.; Durand, A.; Marco, S.; Levy, D.; Gros, P.; Di Pietro, A.; Jault, J.M. Conformational change induced by ATP binding in the multidrug ATP-binding cassette transporter BmrA (2008), Biochemistry, 47, 2404-2412.
[Crowley 2009] Crowley, E.; OMara, M.L.; Reynolds, C.; Tieleman, D.P.; Storm, J.; Kerr, I.D.; Callaghan, R. Transmembrane helix 12 modulates progression of the ATP catalytic cycle in ABCB1 (2009), Biochemistry, 48, 6249-6254.
[Szeri 2009] Szeri, F.; Ilias, A.; Pomozi, V.; Robinow, S.; Bakos, E.; Varadi, A. The high turnover Drosophila multidrug resistance-associated protein shares the biochemical features of its human orthologues (2009), Biochim. Biophys. Acta, 1788, 402-409.
[Fong 2008] Fong, W.F.; Shen, X.L.; Globisch, C.; Wiese, M.; Chen, G.Y.; Zhu, G.Y.; Yu, Z.L.; Tse, A.K.; Hu, Y.J. Methoxylation of 3,4-aromatic side chains improves P-glycoprotein inhibitory and multidrug resistance reversal activities of 7,8-pyranocoumarin against cancer cells (2008), Bioorg. Med. Chem., 16, 3694-3703.
[Wesolowska 2009] Wesolowska, O.; Hendrich, A.B.; Laniapietrzak, B.; Wisniewski, J.; Molnar, J.; Ocsovszki, I.; Michalak, K. Perturbation of the lipid phase of a membrane is not involved in the modulation of MRP1 transport activity by flavonoids (2009), Cell. Mol. Biol. Lett., 14, 199-221.
[Arias 2009] Arias, A.; Villanueva, S.S.; Ruiz, M.L.; Luquita, M.G.; Veggi, L.M.; Pellegrino, J.M.; Vore, M.; Catania, V.A.; Mottino, A.D. Regulation of expression and activity of rat intestinal multidrug resistance-associated protein 2 by cholestatic estrogens (2009), Drug Metab. Dispos., 37, 1277-1285.
[Lagas 2009] Lagas, J.S.; van der Kruijssen, C.M.; van de Wetering, K.; Beijnen, J.H.; Schinkel, A.H. Transport of diclofenac by breast cancer resistance protein (ABCG2) and stimulation of multidrug resistance protein 2 (ABCC2)-mediated drug transport by diclofenac and benzbromarone (2009), Drug Metab. Dispos., 37, 129-136.
[Nabekura 2008b] Nabekura, T.; Yamaki, T.; Kitagawa, S. Effects of chemopreventive citrus phytochemicals on human P-glycoprotein and multidrug resistance protein 1 (2008), Eur. J. Pharmacol., 600, 45-49.
[Koehn 2008] Koehn, J.; Fountoulakis, M.; Krapfenbauer, K. Multiple drug resistance associated with function of ABC-transporters in diabetes mellitus: molecular mechanism and clinical relevance (2008), Infect. Disord. Drug Targets, 8, 109-118.
[Gannon 2009] Gannon, M.K.; Holt, J.J.; Bennett, S.M.; Wetzel, B.R.; Loo, T.W.; Bartlett, M.C.; Clarke, D.M.; Sawada, G.A.; Higgins, J.W.; Tombline, G.; Raub, T.J.; Detty, M.R. Rhodamine inhibitors of P-glycoprotein: an amide/thioamide switch for ATPase activity (2009), J. Med. Chem., 52, 3328-3341.
[Russel 2008] Russel, F.G.; Koenderink, J.B.; Masereeuw, R. Multidrug resistance protein 4 (MRP4/ABCC4): a versatile efflux transporter for drugs and signalling molecules (2008), Trends Pharmacol. Sci., 29, 200-207.
[Namanja 2009] Namanja, H.A.; Emmert, D.; Pires, M.M.; Hrycyna, C.A.; Chmielewski, J. Inhibition of human P-glycoprotein transport and substrate binding using a galantamine dimer (2009), Biochem. Biophys. Res. Commun., 388, 672-676.
[Hemauer 2009] Hemauer, S.J.; Patrikeeva, S.L.; Nanovskaya, T.N.; Hankins, G.D.; Ahmed, M.S. Opiates inhibit paclitaxel uptake by P-glycoprotein in preparations of human placental inside-out vesicles (2009), Biochem. Pharmacol., 78, 1272-1278.
[Li-Blatter 2009] Li-Blatter, X.; Nervi, P.; Seelig, A. Detergents as intrinsic P-glycoprotein substrates and inhibitors (2009), Biochim. Biophys. Acta, 1788, 2335-2344.
[Aurade 2010] Aurade, R.M.; Jayalakshmi, S.K.; Sreeramulu, K. P-glycoprotein ATPase from the resistant pest, Helicoverpa armigera: purification, characterization and effect of various insecticides on its transport function (2010), Biochim. Biophys. Acta, 1798, 1135-1143.
[Riccioni 2010] Riccioni, R.; Dupuis, M.L.; Bernabei, M.; Petrucci, E.; Pasquini, L.; Mariani, G.; Cianfriglia, M.; Testa, U. The cancer stem cell selective inhibitor salinomycin is a p-glycoprotein inhibitor (2010), Blood Cells Mol. Dis., 45, 86-92.
[Zhang 2010] Zhang, L.; Ma, S. Efflux pump inhibitors: a strategy to combat P-glycoprotein and the NorA multidrug resistance pump (2010), ChemMedChem, 5, 811-822.
[Iwanaga 2010] Iwanaga, K.; Hayashi, M.; Hamahata, Y.; Miyazaki, M.; Shibano, M.; Taniguchi, M.; Baba, K.; Kakemi, M. Furanocoumarin derivatives in Kampo extract medicines inhibit cytochrome P450 3A4 and P-glycoprotein (2010), Drug Metab. Dispos., 38, 1286-1294.
[Holmstock 2010] Holmstock, N.; Mols, R.; Annaert, P.; Augustijns, P. In situ intestinal perfusion in knockout mice demonstrates inhibition of intestinal P-glycoprotein by ritonavir causing increased darunavir absorption (2010), Drug Metab. Dispos., 38, 1407-1410.
[Hulgan 2009] Hulgan, T.; Donahue, J.P.; Smeaton, L.; Pu, M.; Wang, H.; Lederman, M.M.; Smith, K.; Valdez, H.; Pilcher, C.; Haas, D.W.; Haas, D.W. Oral cyclosporin A inhibits CD4 T cell P-glycoprotein activity in HIV-infected adults initiating treatment with nucleoside reverse transcriptase inhibitors (2009), Eur. J. Clin. Pharmacol., 65, 1081-1088.
[Choi 2010] Choi, D.H.; Chung, J.H.; Choi, J.S. Pharmacokinetic interaction between oral lovastatin and verapamil in healthy subjects: role of P-glycoprotein inhibition by lovastatin (2010), Eur. J. Clin. Pharmacol., 66, 285-290.
[El-Readi 2010] El-Readi, M.Z.; Hamdan, D.; Farrag, N.; El-Shazly, A.; Wink, M. Inhibition of P-glycoprotein activity by limonin and other secondary metabolites from Citrus species in human colon and leukaemia cell lines (2010), Eur. J. Pharmacol., 626, 139-145.
[Wesolowska 2010] Wesolowska, O.; Wisniewski, J.; Sroda, K.; Krawczenko, A.; Bielawska-Pohl, A.; Paprocka, M.; Dus, D.; Michalak, K. 8-Prenylnaringenin is an inhibitor of multidrug resistance-associated transporters, P-glycoprotein and MRP1 (2010), Eur. J. Pharmacol., 644, 32-40.
[Nabekura 2010] Nabekura, T.; Yamaki, T.; Hiroi, T.; Ueno, K.; Kitagawa, S. Inhibition of anticancer drug efflux transporter P-glycoprotein by rosemary phytochemicals (2010), Pharmacol. Res., 61, 259-263.
[Jutabha 2010] Jutabha, P.; Wempe, M.F.; Anzai, N.; Otomo, J.; Kadota, T.; Endou, H. Xenopus laevis oocytes expressing human P-glycoprotein: probing trans- and cis-inhibitory effects on [3H]vinblastine and [3H]digoxin efflux (2010), Pharmacol. Res., 61, 76-84.
[Zaja 2011] Zaja, R.; Loncar, J.; Popovic, M.; Smital, T. First characterization of fish P-glycoprotein (abcb1) substrate specificity using determinations of its ATPase activity and calcein-AM assay with PLHC-1/dox cell line (2011), Aquat. Toxicol., 103, 53-62.
[Palmeira 2012] Palmeira, A.; Vasconcelos, M.H.; Paiva, A.; Fernandes, M.X.; Pinto, M.; Sousa, E. Dual inhibitors of P-glycoprotein and tumor cell growth: (re)discovering thioxanthones (2012), Biochem. Pharmacol., 83, 57-68.
[Eng 2010] Eng, K.T.; Berdis, A.J. A novel non-natural nucleoside that influences P-glycoprotein activity and mediates drug resistance (2010), Biochemistry, 49, 1640-1648.
[Ohnuma 2011] Ohnuma, S.; Chufan, E.; Nandigama, K.; Jenkins, L.M.; Durell, S.R.; Appella, E.; Sauna, Z.E.; Ambudkar, S.V. Inhibition of multidrug resistance-linked P-glycoprotein (ABCB1) function by 5-fluorosulfonylbenzoyl 5-adenosine: evidence for an ATP analogue that interacts with both drug-substrate-and nucleotide-binding sites (2011), Biochemistry, 50, 3724-3735.
[Siarheyeva 2010] Siarheyeva, A.; Liu, R.; Sharom, F.J. Characterization of an asymmetric occluded state of P-glycoprotein with two bound nucleotides: implications for catalysis (2010), J. Biol. Chem., 285, 7575-7586.
[Luo 2010] Luo, S.; Pal, D.; Shah, S.J.; Kwatra, D.; Paturi, K.D.; Mitra, A.K. Effect of HEPES buffer on the uptake and transport of P-glycoprotein substrates and large neutral amino acids (2010), Mol. Pharm., 7, 412-420.
[Golin 2015] Golin, J.; Ambudkar, S.V. The multidrug transporter Pdr5 on the 25th anniversary of its discovery: an important model for the study of asymmetric ABC transporters (2015), Biochem. J., 467, 353-363.
[Swartz 2014] Swartz, D.J.; Mok, L.; Botta, S.K.; Singh, A.; Altenberg, G.A.; Urbatsch, I.L. Directed evolution of P-glycoprotein cysteines reveals site-specific, non-conservative substitutions that preserve multidrug resistance (2014), Biosci. Rep., 34, e00116.
[Prasad 2015] Prasad, R.; Banerjee, A.; Khandelwal, N.K.; Dhamgaye, S. The ABCs of Candida albicans multidrug transporter Cdr1 (2015), Eukaryot. Cell, 14, 1154-1164.
[Li 2014] Li, W.; Sharma, M.; Kaur, P. The DrrAB efflux system of Streptomyces peucetius is a multidrug transporter of broad substrate specificity (2014), J. Biol. Chem., 289, 12633-12646.
[Chan 2012] Chan, K.F.; Wong, I.L.; Kan, J.W.; Yan, C.S.; Chow, L.M.; Chan, T.H. Amine linked flavonoid dimers as modulators for P-glycoprotein-based multidrug resistance: structure-activity relationship and mechanism of modulation (2012), J. Med. Chem., 55, 1999-2014.
[Campos 2013] Campos, M.C.; Castro-Pinto, D.B.; Ribeiro, G.A.; Berredo-Pinho, M.M.; Gomes, L.H.; da Silva Bellieny, M.S.; Goulart, C.M.; Echevarria, A.; Leon, L.L. P-glycoprotein efflux pump plays an important role in Trypanosoma cruzi drug resistance (2013), Parasitol. Res., 112, 2341-2351.
[Revalde 2015] Revalde, J.; Li, Y.; Hawkins, B.; Rosengren, R.; Paxton, J. Heterocyclic cyclohexanone monocarbonyl analogs of curcumin can inhibit the activity of ATP-binding cassette transporters in cancer multidrug resistance (2015), Biochem. Pharmacol., 93, 305-317 .
[Chen 2016] Chen, Z.; Shi, T.; Zhang, L.; Zhu, P.; Deng, M.; Huang, C.; Hu, T.; Jiang, L.; Li, J. Mammalian drug efflux transporters of the ATP binding cassette (ABC) family in multidrug resistance A review of the past decade (2016), Cancer Lett., 370, 153-164 .
[Murakami 2017] Murakami, M.; Ohnuma, S.; Fukuda, M.; Chufan, E.E.; Kudoh, K.; Kanehara, K.; Sugisawa, N.; Ishida, M.; Naitoh, T.; Shibata, H.; Iwabuchi, Y.; Ambudkar, S.V.; Unno, M. Synthetic analogs of curcumin modulate the function of multidrug resistance-linked ATP-binding cassette transporter ABCG2 (2017), Drug Metab. Dispos., 45, 1166-1177 .
[Beretta 2017] Beretta, G.L.; Cassinelli, G.; Pennati, M.; Zuco, V.; Gatti, L. Overcoming ABC transporter-mediated multidrug resistance The dual role of tyrosine kinase inhibitors as multitargeting agents (2017), Eur. J. Med. Chem., 142, 271-289 .
[Esser 2017] Esser, L.; Zhou, F.; Pluchino, K.M.; Shiloach, J.; Ma, J.; Tang, W.K.; Gutierrez, C.; Zhang, A.; Shukla, S.; Madigan, J.P.; Zhou, T.; Kwong, P.D.; Ambudkar, S.V.; Gottesman, M.M.; Xia, D. Structures of the multidrug transporter P-glycoprotein reveal asymmetric ATP binding and the mechanism of polyspecificity (2017), J. Biol. Chem., 292, 446-461 .
[Wu 2017] Wu, C.P.; Hsiao, S.H.; Murakami, M.; Lu, Y.J.; Li, Y.Q.; Huang, Y.H.; Hung, T.H.; Ambudkar, S.V.; Wu, Y.S. alpha-Mangostin reverses multidrug resistance by attenuating the function of the multidrug resistance-linked ABCG2 transporter (2017), Mol. Pharm., 14, 2805-2814 .
[Enright 2018] Enright, E.F.; Govindarajan, K.; Darrer, R.; MacSharry, J.; Joyce, S.A.; Gahan, C.G.M. Gut microbiota-mediated bile acid transformations alter the cellular response to multidrug resistant transporter substrates in vitro focus on P-glycoprotein (2018), Mol. Pharm., 15, 5711-5727 .
[Jackson 2018] Jackson, S.M.; Manolaridis, I.; Kowal, J.; Zechner, M.; Taylor, N.M.I.; Bause, M.; Bauer, S.; Bartholomaeus, R.; Bernhardt, G.; Koenig, B.; Buschauer, A.; Stahlberg, H.; Altmann, K.H.; Locher, K.P. Structural basis of small-molecule inhibition of human multidrug transporter ABCG2 (2018), Nat. Struct. Mol. Biol., 25, 333-340 .
[Taylor 2017] Taylor, N.M.I.; Manolaridis, I.; Jackson, S.M.; Kowal, J.; Stahlberg, H.; Locher, K.P. Structure of the human multidrug transporter ABCG2 (2017), Nature, 546, 504-509 .
[Tocchetti 2016] Tocchetti, G.N.; Rigalli, J.P.; Arana, M.R.; Villanueva, S.S.M.; Mottino, A.D. Modulation of expression and activity of intestinal multidrug resistance-associated protein 2 by xenobiotics (2016), Toxicol. Appl. Pharmacol., 303, 45-57 .
[Loo 2017] Loo, T.W.; Clarke, D.M. Thiol-reactive drug substrates of human P-glycoprotein label the same sites to activate ATPase activity in membranes or dodecyl maltoside detergent micelles (2017), Biochem. Biophys. Res. Commun., 488, 573-577 .